Organism: Vibrio atlanticus (strain LGP32) (Vibrio splendidus (strain Mel32))

Sub-pathway: L-glutamate and succinate from L-arginine
Step 4 of 5: N-succinylglutamate 5-semialdehyde dehydrogenase, gene astD (VS_2859), UniProt B7VLI4, EC 1.2.1.71
  N-succinyl-L-glutamate 5-semialdehyde + NAD(+) + H2O = N-succinyl-L-glutamate + NADH + 2 H(+) [RHEA:10812]
  Evidence for the pathway: by sequence model

Pathway: L-arginine degradation via AST pathway (amino-acid degradation) in Vibrio atlanticus (strain LGP32) (Vibrio splendidus (strain Mel32)).
